A KEGG ortholog group

Pathways:
- African trypanosomiasis (map05143)

This ortholog is T-lymphocyte triggering factor.
KEGG ortholog K14474
Symbol: TLTF

References:
- Vaidya T et al. The gene for a T lymphocyte triggering factor from African trypanosomes. J Exp Med 186:433-8 (1997) PMID:9236195
- Donelson JE et al. Multiple mechanisms of immune evasion by African trypanosomes. Mol Biochem Parasitol 91:51-66 (1998) PMID:9574925
